Caption: Schematic representation of ligand-mediated receptor endocytosis and trafficking pathways: Ligand-binding to cell surface receptors leads to a selective recruitment of ligand-receptor complexes (cargo) into clathrin-coated pits. The coated pit represents a small area of the plasma membrane, which invaginates and pinches off into vesicles in the cytoplasmic compartments. The coated vesicles trigger the recruitment of APs for example AP-1, AP-2, AP-3, AP-4, and AP-5 as well as other interacting protein molecules such as disabled-2 (Dab-2) and Golgi-localizing gamma adaptor homology domain binding protein (GGA). The clathrin-dependent routes require dynamin to achieve the fission of membrane invaginations and subsequent internalization of vesicle into the cell interior. The ligand-receptor complexes within the vesicles entering via clathrin pathway are usually directed to early endosomes. Within the endosomes, ligand-receptor complexes are sorted and directed to various subcellular compartments, where the internalized receptors are either routed to degradative compartments such as late endosomes, multi vascular bodies, and/or lysosomes, or recycled back to the plasma membrane via recycling endosomes. Alternatively, the internalized cargo may be sequestered in endosomes for a longer period of time and continue to spark signaling events. Some early and late endosomes also contain membrane structures in the lumen, which are referred to as multi-vesicular bodies (MVBs). The endosomes and lysosomes can also transmit and receive cargo from trans-Golgi network (TGN) involving vesicular intermediate carriers. The key proteins involved in the trafficking of molecules at different locations may include: AP-1, AP-2, AP-3, AP-4, AP-5, Dab-2, and GGA.
Paper: Endocytosis and Trafficking of Natriuretic Peptide Receptor-A: Potential Role of Short Sequence Motifs. Kailash N. Pandey. Membranes (Basel). 2015 Sep;5(3):253-287. PMC4584282, Figure 2
Pathway figure: Schematic representation of ligand-mediated receptor endocytosis and trafficking pathways: Ligand-binding to cell surface receptors leads to a selective recruitment of ligand-receptor complexes (cargo) into clathrin-coated pits
